MNXR148880: exo-alpha-sialidase

Reaction: N-acetylneuraminate + GM1 = GD1a + H2O
Not balanced or not checked.
Compounds:
- N-acetylneuraminate (MNXM1106046; chebi:35418), C11H18NO9, charge -1, SMILES CC(=O)N[C@H]1[C@H]([C@H](O)[C@H](O)CO)OC(O)(C(=O)[O-])C[C@@H]1O
- GM1 (MNXM727106; keggG:G00110)
- GD1a (MNXM729484; keggG:G00111), C67H113N4O39*, charge 0, SMILES [*]C(=O)N[C@@H](CO[C@@H]1O[C@H](CO)[C@@H](O[C@@H]2O[C@H](CO)[C@H](O[C@@H]3O[C@H](CO)[C@H](O)[C@H](O[C@@H]4O[C@H](CO)[C@H](O)[C@H](O[C@]5(C(=O)O)C[C@H](O)[C@@H](NC(C)=O)[C@H]([C@H](O)[C@H](O)CO)O5)[C@H]4O)[C@H]3NC(C)=O)[C@H](O[C@]3(C(=O)O)C[C@H](O)[C@@H](NC(C)=O)[C@H]([C@H](O)[C@H](O)CO)O3)[C@H]2O)[C@H](O)[C@H]1O)[C@H](O)/C=C/CCCCCCCCCCCCC
- H2O (WATER; mnx:WATER), H2O, charge 0, SMILES [H]O[H]
EC numbers: 3.2.1.18 (exo-alpha-sialidase)

The same reaction in each source database:
- KEGG R06253: GM1 + N-Acetylneuraminate <=> GD1a + H2O
